Alpha-Amanitin
Oryctolagus cuniculus, Comparative Toxicogenomics Database, MeSH D053959

Interactions in context:
- Alpha-Amanitin inhibits the reaction [Acetone results in increased expression of CYP2E1 mRNA] (PMID 8471070)
